Transport systems of one family in the Transporter Classification Database (Putative transport proteins).

Putative pore-forming lipoprotein toxin EcnB
Example: Entericidin B (EcnB) of E. coli (P0ADB7) [γ-Proteobacteria]
Substrates: molecule
Protein: ecnB (P0ADB7) - Entericidin B - Escherichia coli (strain K12) - 1 TMS - Cell membrane / Lipid-anchor
PMIDs: 9677290, 7610040, 9278503, 16738553

Enterocidin B, EcnB
Example: EcnB of Halomonas sp. GFAJ-1 [γ-Proteobacteria]
Substrates: molecule
Protein: H0J079 - Entericidin EcnAB - Halomonas sp. GFAJ-1 - 1 TMS

Enterocidin B, EcnB
Example: EcnB of Caulobacter crescentus [α-Proteobacteria]
Substrates: molecule
Protein: B8H2Y5 - Entericidin B-like protein - Caulobacter crescentus (strain NA1000 / CB15N) - 1 TMS

Enterocidin B, EcnB
Example: EcnB of Caenispirllum salinarum [α-Proteobacteria]
Substrates: molecule
Protein: K9HWE0 - Uncharacterized protein - Caenispirillum salinarum AK4 - 1 TMS

Together, these records describe The Putative Pore-forming Entericidin (ECN) Family (TC 9.B.13).